A KEGG ortholog group

[Modules]
Multidrug resistance, efflux pump AbcA (M00700)
Multidrug resistance, efflux pump NorB (M00702)
Tetracycline resistance, efflux pump Tet38 (M00704)

[Functional classification]
KEGG Orthology (KO) > Brite Hierarchies > Protein families: genetic information processing > Transcription factors
KEGG Orthology (KO) > Brite Hierarchies > Protein families: signaling and cellular processes > Antimicrobial resistance genes
Transcription factors > Prokaryotic type > Helix-turn-helix > MarR family
Antimicrobial resistance genes > Gene sets > Vancomycin resistance modules > Tetracycline resistance, efflux pump Tet38
Antimicrobial resistance genes > Gene sets > Multipdrug resistance modules > Multidrug resistance, efflux pump AbcA
Antimicrobial resistance genes > Gene sets > Multipdrug resistance modules > Multidrug resistance, efflux pump NorB

This ortholog is MarR family transcriptional regulator, multiple gene regulator MgrA.
KEGG ortholog K18906
Symbol: mgrA

[Cross-references]
COG: COG1846

[References]
Truong-Bolduc QC and Hooper DC. The transcriptional regulators NorG and MgrA modulate resistance to both quinolones and beta-lactams in Staphylococcus aureus. J Bacteriol 189:2996-3005 (2007) doi:10.1128/JB.01819-06
